Text mining of the figure suggests these Homo sapiens genes: NLRP3, WTAP, HDAC1, GSDMD, NEK7, CMPK2, SLC39A5

Caption: The mechanism of inflammasome activation regulated by mitochondria in PCOS. PCOS is known for its chronic inflammatory status, and inflammasome activation is an important mechanism, among which the NLRP3 inflammasome has been the most studied. NLRP3 inflammasome activation is regulated by mitochondria in PCOS via mitochondrial ROS regulated by Ca2+ signaling, the TCA cycle and ATP production, glucose and lipid metabolism pathways, mtDNA synthesis regulated by CMPK2, and mitochondrial quality control regulated by MARCH5 and NEK7. This figure was created by Biorender (https://biorender.com/)
Paper: Mitochondria and polycystic ovary syndrome: The role of ferroptosis, inflammasomes, and endoplasmic reticulum stress. Xinyi Zhang, et al. Int J Biol Sci. 2026;22(9). PMC13182538, F3
Pathway figure: Mechanism of inflammasome activation regulated by mitochondria in PCOS
